KCNQ1DN (Homo sapiens): relations recorded in Comparative Toxicogenomics Database

KCNQ1DN is affected by Resveratrol [PMID 23557933]; benzo[a]pyrene [PMID 27901495]; malathion [PMID 37047231]; polychlorobiphenyl [PMID 21334430]; rotenone [PMID 29955902]; silicon dioxide [PMID 25895662].